Suggested signaling pathways for induction of the immunosuppressive catabolic enzyme indoleamine 2,3-dioxygenase (IDO1) in vertebrate dendritic cells (DCs)
The Role of Dendritic Cell Maturation in the Induction of Insulin-Dependent Diabetes Mellitus. Jacques C. Mbongue, et al. Front Immunol. 2017;8:327. PMC5366789, Figure 1

Suggested signaling pathways for induction of the immunosuppressive catabolic enzyme indoleamine 2,3-dioxygenase (IDO1) in vertebrate dendritic cells (DCs). Immunosuppressive cytokine TGF-β and CD40 ligand stimulate tolerogenic DC development by inducing IDO1 synthesis via activation of the non-canonical NF-kB signaling pathway as described by Kim et al. (). Vaccine stimulation of TGF-β may also be involved in the induction of IDO1 biosynthesis through induction of transcriptional activator molecules SMAD2 and 3 phosphorylation ultimately leading to IDO1 biosynthesis. Stimulation of CD40 receptor (TNF-receptor family), by CD40 ligand phosphorylates TRAF2, 3, and 6 proteins stimulating NF-kB non-canonical pathway upregulation of IDO1 biosynthesis directly or through phosphorylation of SMAD2 and 3. Bacterial lipopolysaccharide (LPS) binding to TLR4 initially stimulates IDO upregulation but ultimately triggers DC maturation through upregulation of costimulatory factors CD80/CD86.

Automatic matches of the figure's words to Homo sapiens gene names (unchecked): CD40, TRAF2, TRAF6, TRAF3, SMAD2, SMAD4, SMAD3, CD86, CD80
